Pathway figure: Gene Promoter-Methylation Signature as Biomarker to Predict Cisplatin-Radiotherapy Sensitivity in Locally Advanced Cervical Cancer
Paper: Gene Promoter-Methylation Signature as Biomarker to Predict Cisplatin-Radiotherapy Sensitivity in Locally Advanced Cervical Cancer. Carlos Contreras-Romero, et al. Front Oncol. 2022;12:773438. PMC8963763, F2

Caption: (A) KEGG analysis. Signaling pathways with a p < 0.05 as subject of regulation by the methylated/unmethylated genes. The dot size is according to number of the related genes for each pathway. The color of the dots is represented by the range of colors from blue to red depending of the p-value. (B) The PI3K-AKT pathway, where blue represents hypomethylated genes and red represents hypermethylated genes.
